protein-N(pi)-phosphohistidine--L-ascorbate phosphotransferase
Rhea reaction RHEA:42436

Enzyme classification: EC 2.7.1.194, protein-N(pi)-phosphohistidine--L-ascorbate phosphotransferase
Equation: N(pros)-phospho-L-histidyl-[protein] + L-ascorbate(out) = L-ascorbate 6-phosphate(in) + L-histidyl-[protein]
Left side:
- N(pros)-phospho-L-histidyl-[protein]: GENERIC:9746; reactive part N(pros)-phospho-L-histidine residue (CHEBI:64837)
- L-ascorbate (outside): CHEBI:38290; formula C6H7O6, charge -1; SMILES O=C1O[C@H]([C@@H](O)CO)C([O-])=C1O
Right side:
- L-ascorbate 6-phosphate [L-ascorbate 6-phosphate(3−)] (inside): CHEBI:61698; formula C6H6O9P, charge -3; SMILES O=C1O[C@H]([C@@H](O)COP(=O)([O-])[O-])C([O-])=C1O
- L-histidyl-[protein]: GENERIC:9745; reactive part L-histidine residue (CHEBI:29979)
Reaction SMILES (left to right): *N[C@@H](CC1=CN=CN1P(=O)([O-])[O-])C(*)=O.[H][C@]1([C@@H](O)CO)OC(=O)C(O)=C1[O-]>>[H][C@]1([C@@H](O)COP(=O)([O-])[O-])OC(=O)C(O)=C1[O-].*N[C@@H](CC1=CNC=N1)C(*)=O
Status: approved, transport across a membrane, chemically balanced.
Cross-references: EcoCyc RXN0-2461; MetaCyc RXN0-2461; KEGG R07671

Enzymes curated in Swiss-Prot (12 proteins, 12 organisms):
- Escherichia coli (strain K12): ulaB, Ascorbate-specific PTS system EIIB component (P69822; experimental; PMID:12644495)
- Escherichia coli O157:H7: ulaB, Ascorbate-specific PTS system EIIB component (P69823; by similarity)
- Escherichia coli O6:H1 (strain CFT073 / ATCC 700928 / UPEC): ulaB, Ascorbate-specific PTS system EIIB component (Q8FAJ1; by similarity)
- Mycoplasmoides pneumoniae (strain ATCC 29342 / M129 / Subtype 1) (Mycoplasma pneumoniae): ulaB, Ascorbate-specific PTS system EIIB component (Q9EXD8; by similarity)
- Salmonella choleraesuis (strain SC-B67): ulaB, Ascorbate-specific PTS system EIIB component (Q57GJ8; by similarity)
- Salmonella paratyphi A (strain ATCC 9150 / SARB42): ulaB, Ascorbate-specific PTS system EIIB component (Q5PJ47; by similarity)
- Salmonella typhi: ulaB, Ascorbate-specific PTS system EIIB component (Q8Z171; by similarity)
- Salmonella typhimurium (strain LT2 / SGSC1412 / ATCC 700720): ulaB, Ascorbate-specific PTS system EIIB component (Q8ZK89; by similarity)
- Shigella boydii serotype 4 (strain Sb227): ulaB, Ascorbate-specific PTS system EIIB component (Q31TC5; by similarity)
- Shigella dysenteriae serotype 1 (strain Sd197): ulaB, Ascorbate-specific PTS system EIIB component (Q328K3; by similarity)
- Shigella flexneri: ulaB, Ascorbate-specific PTS system EIIB component (Q83P29; by similarity)
- Shigella sonnei (strain Ss046): ulaB, Ascorbate-specific PTS system EIIB component (Q3YUF4; by similarity)

Literature: PMID:15153772, PMID:12644495, PMID:25686089
